Organism: Burkholderia cenocepacia (strain HI2424)

Sub-pathway: pyruvate from D-glyceraldehyde 3-phosphate
Step 4 of 5: Enolase, gene eno (Bcen2424_2107), UniProt A0K8N1, EC 4.2.1.11
  (2R)-2-phosphoglycerate = phosphoenolpyruvate + H2O [RHEA:10164]
  Cofactors: Mg(2+)
  Location: Cytoplasm. Secreted. Cell surface
  Evidence for the pathway: by sequence model

Pathway: glycolysis (carbohydrate degradation) in Burkholderia cenocepacia (strain HI2424).
